Nuclear receptors in lipid metabolism and toxicity
Organism: Rattus norvegicus. WikiPathways WP139.
This pathway was inferred from Homo sapiens pathway WP299(r21309)] with a 74% conversion rate.
Classified as: lipid metabolic pathway

Nuclear receptors are transcription factors that are activated upon binding to its ligands. Initially, they had been classified as classic endocrine nuclear hormone receptors and orphan receptors. However, further studies have led to the identification of lipid ligands for some of these adopted orphan receptors, which are responsible for lipid metabolism, storage or elimination. One of the characteristics of these receptors is that they act by forming heterodimers with retinoid X receptor (RXR). The receptors include peroxisome proliferators-Activated receptors (PPARs) for fatty acids, liver X receptor (LCR) for oxysterols, Farnesoid X receptors (FXR) for bile acids and steroid xenobiotic receptor/X receptor (SXR/PXR or Nsil2) for xenobiotics. Other orphan receptors also require RXR for its functions are vitamin D receptor (VDR) for vitamin D and retinoic acid receptor (RAR) for retinoid acids, although these receptors are not involved in lipid metabolism. Upon binding to various ligands, three classes of proteins are synthesized including lipid binding proteins, the ATP-binding cassette (ABC) transporters and cytochrome P450 member proteins which catalyzes lipid anabolism, metabolism and elimination.
In addition to lipid metabolism, some members of the cytochrome P450 family genes are responsible for activation of procarcinogens, detoxification of environmental toxins and metabolism of drugs and xenobiotics. In particular, CAR, Nsil2 and recently identified VDR are important in up-regulation of these cytochromes. Of all the human cytochrome P450 genes, only a few CYP1A2, CYP2C9, CYP2C19, CYP2D6, CYP2E1 and CYP3A4 account for most toxicity effects, specifically CYP3A is responsible for clearing approximately half of the clinically prescribed drugs. For instance, acetaminophen, one of the most commonly used drug, is toxic in high doses due to the activation of CAR and the drugs subsequent conversion to acetyl-p-benzoquinone imine (NAPQI) by CYP1A2, CYP2E1 and CYP3A.

Converted to human by GenMAPP.org

Steps of the pathway (the order is not curated; it follows the arrows of the diagram):
1. Acetyl CoA leads to Fatty Acids
2. Acetyl CoA leads to Isoprenoids
3. Fatty Acids leads to Pparg
4. Fatty Acids leads to Ppard
5. Fatty Acids leads to Ppara
6. Fatty Acids leads to DIET
7. Pparg leads to (Abca1, Cyp4b1) (dashed line)
8. Ppard leads to Abca1 (dashed line)
9. Ppara leads to (CYP4A11, Abcb4, Abcd2, Abcd3) (dashed line)
10. DIET leads to Calcitriol
11. Calcitriol leads to Vdr
12. Vdr leads to (Cyp2c (Cyp2c11), CYP3A4, Cyp2b2, Cyp24a1) (dashed line)
13. Isoprenoids leads to Lanosterol
14. Lanosterol leads to 7-Dehydrocholesterol
15. 7-Dehydrocholesterol leads to Calcitriol (promoted by CYP27B1)
16. 7-Dehydrocholesterol leads to Cholesterol
17. Cholesterol leads to Bile Acids (promoted by Cyp7a1)
18. Cholesterol leads to Oxysterol
19. Cholesterol leads to Steroids
20. Bile Acids leads to Nr1h4
21. Nr1h4 leads to (ABCB11, Cyp8b1, Cyp7a1) (dashed line)
22. Oxysterol leads to Nr1h3
23. Nr1h3 leads to (Abcg5, Abcg1, Cyp7a1, Abca1, abcg6) (dashed line)
24. Steroids leads to Nr1i3
25. Steroids leads to Nr1i2
26. Nr1i3 leads to (CYP3A4, Cyp1a2, Abcc3, Cyp2b2, Cyp2e1, Cyp2c (Cyp2c11)) (dashed line)
27. Nr1i2 leads to (ABCC2, CYP3A4, Abcb1a, Abcb1 (Abcb1a), Cyp2c (Cyp2c11)) (dashed line)
28. DIET leads to Retinoic acid
29. DIET leads to Cholesterol
30. DIET leads to Xenobiotics
31. Retinoic acid leads to Rarg
32. Retinoic acid leads to Rara
33. Retinoic acid leads to RARB
34. Rarg leads to Cyp26a1 (dashed line)
35. Rara leads to Cyp26a1 (dashed line)
36. RARB leads to Cyp26a1 (dashed line)
37. Xenobiotics leads to Nr1i3
38. Xenobiotics leads to Nr1i2

Gene products (31): Abca1, Ppara, Abcc2, Pparg, Nr1i2, Abcb11, Rara, Cyp8b1, Cyp1a2, Abcg5, Abcg1, Cyp2c11, Cyp26a1, Nr1i3, Vdr, Abcc3, Cyp2b2, Cyp7a1, Rarb, Cyp27b1, Rarg, Cyp4b1, Abcb4, Cyp24a1, Nr1h3, Abcb1a, Nr1h4, Cyp2e1, Abcd2, Ppard, Abcd3

Small molecules: Fatty Acids (CHEBI:35366), Steroids, Cholesterol (HMDB0000067), 7-Dehydrocholesterol (HMDB0000032), Calcitriol (HMDB0001903), Bile Acids (CHEBI:3098), Retinoic acid (HMDB0001852), Acetyl CoA, Lanosterol (HMDB0001251), Oxysterol, Isoprenoids (CHEBI:24913)

Notes on components:
- Nr1h4: Farnesoid X-activated receptor